Reaction: H+ + NADPH + O2 + (1S,4R)-1-Hydroxy-2-oxolimonene <-> OH- + NADP+ + (3R)-3-Isopropenyl-6-oxoheptanoate (SABIO-RK)